Auxin-regulated TFRN attenuates lignin biosynthesis
Computational Reconstruction of the Transcription Factor Regulatory Network Induced by Auxin in Arabidopsis thaliana L. Nadya A. Omelyanchuk, et al. Plants (Basel). 2024 Jul;13(14). PMC11280061, F6

Auxin-regulated TFRN attenuates lignin biosynthesis. Green boxes stand for the substrates/products of the reactions involved in lignin biosynthesis. Green arrows denote chemical transformations. Orange and violet filled boxes present the genes encoding lignin biosynthesis enzymes and their regulators, respectively. First, p-Coumaric acid is transformed into several p-hydroxycinnamoyl CoA thioesters (highlighted in pastel mint), which are interconverted by CCoAOMT and F5H. Second, p-hydroxycinnamoyl CoA thioesters are transformed to p-hydroxycinnamyl aldehydes (highlighted in light green) by CCR, which are further converted to p-hydroxycinnamyl alcohols (monolignols) (highlighted in aquamarine) by CAD. p-hydroxycinnamyl aldehydes and monolignols interconversion is provided by COMT and F5H. Finally, monolignols polymerize into lignin. UGT72B1 catalyzes monolignol conjugate formation, and BGLU45 and BGLU46 promote their deconjugation. Laccases, peroxidases and ESB1 enable monolignols’ polymerization to lignin and its deposition. TFRN is represented by its interconnected US–DA part supplemented with the free-standing US NAM, which is a regulator of two dDEGs encoding lignin biosynthesis enzymes. The numbers in blue boxes mark the steps in the lignin biosynthesis pathway (only the ones affected by USes/DAs are represented). Next to a TF, these numbers indicate that the TF regulates lignin biosynthesis genes at the corresponding step. A “plus” sign in a blue box denotes entering of an additional chain of reactions to the main one. Asterisks point out the genes activated by MYB63 [57]. US, upregulated suppressor; DA, downregulated activator. Abbreviations for the lignin biosynthesis genes (or genes/enzymes if gene and enzyme names differ): HYDROXYCINNAMOYL:COA SHIKIMATE HYDROXYCINNAMOYL TRANSFERASE (HCT); CYTOCHROME P450, FAMILY 98, SUBFAMILY A, POLYPEPTIDE 3/Coumaric acid 3-hydrolase (CYP98A3/C3H); LYSOPHOSPHOLIPASE 2/Caffeoyl shikimate esterase (LysoPL2/CSE); CAFFEOYL COA O-METHYLTRANSFERASE (CCoAOMT); DHFS-FPGS HOMOLOG B/Folylpolyglutamate synthetase 1 (DFB/FPGS1); METHIONINE OVER-ACCUMULATOR 3/S-adenosylmethionine synthetase 3 (MTO3/SAMS3); FERULIC ACID 5-HYDROXYLASE 1/FERULATE 5-HYDROXYLASE 1 (FAH1/F5H1); CYTOCHROME P450, FAMILY 84, SUBFAMILY A, POLYPEPTIDE 4/FERULATE 5-HYDROXYLASE 2 (CYP84A4/F5H2); O-METHYLTRANSFERASE 1/Caffeic acid O-methyltransferase 1 (OMT1/COMT1); IRREGULAR XYLEM 4/Cinnamoyl CoA reductase 1 (IRX4/CCR1); CINNAMOYL COA REDUCTASE 2 (CCR2); CINNAMYL ALCOHOL DEHYDROGENASE 5 (CAD5); ELICITOR-ACTIVATED GENE 3-1/Cinnamyl alcohol dehydrogenase 7 (ELI3-1/CAD7); BETA-GLUCOSIDASE (BGLU); UDP-GLYCOSYLTRANSFERASE 72B1 (UGT72B1); IRREGULAR XYLEM 12/Laccase 4 (IRX12/LAC4); LACCASE (LAC); PEROXIDASE 72 (PRX72/PER72); ENHANCED SUBERIN 1 (ESB1); MYB DOMAIN PROTEIN 63 (MYB63)

Candidate Homo sapiens genes, from OCR of the figure and alias matching: CAMTA1, IRX4, CCR2
